lavendustin A
Mus musculus, Comparative Toxicogenomics Database, MeSH C062898

Interactions in context:
- lavendustin A inhibits the reaction [BDNF protein results in decreased activity of HU 211] (PMID 20554863)
